Iron-sulfur cluster biosynthesis in Azotobacter vinelandii (strain DJ / ATCC BAA-1303)

Class: Cofactor biosynthesis

Member: Cysteine desulfurase IscS, gene iscS (Avin_40400), UniProt C1DE68, EC 2.8.1.7
  (sulfur carrier)-H + L-cysteine = (sulfur carrier)-SH + L-alanine [RHEA:43892]
  Cofactors: pyridoxal 5'-phosphate
  Location: Cytoplasm
  Function: Master enzyme that delivers sulfur to a number of partners involved in Fe-S cluster assembly, tRNA modification or cofactor biosynthesis. Catalyzes the removal of elemental sulfur atoms from cysteine to produce alanine. Functions as a sulfur delivery protein for Fe-S cluster synthesis onto IscU, an Fe-S scaffold assembly protein, as well as other S acceptor proteins.
  Evidence for the pathway: by sequence model
